Regulator: HUWE1
Type: protein
Organism: Homo sapiens
Identifier: Q7Z6Z7
Protein name: E3 ubiquitin-protein ligase HUWE1

Targets:
1. HUWE1 destabilizes POLL by polyubiquitination at Lys273, Lys27. PMID 22203964
2. HUWE1 down-regulates the quantity of ATOH1 by ubiquitination. PMID 32336296
3. HUWE1 destabilizes BRCA1 by ubiquitination. PMID 24472556
4. HUWE1 destabilizes CHEK1 by ubiquitination. PMID 31713291
5. HUWE1 destabilizes KAT7 by ubiquitination. PMID 32555450
6. HUWE1 destabilizes KLF4 by ubiquitination. PMID 28084302
7. HUWE1 destabilizes MCL1 by ubiquitination. PMID 28939105
8. HUWE1 destabilizes MFN2 by ubiquitination. PMID 30217973
9. HUWE1 destabilizes MYCN by ubiquitination. PMID 33628735
10. HUWE1 down-regulates the quantity of MYOD1 by ubiquitination. PMID 22277673
11. HUWE1 destabilizes NEIL1 by ubiquitination. PMID 27924031
12. HUWE1 destabilizes PPARA by ubiquitination. PMID 29331071
13. HUWE1 down-regulates the quantity of PTOV1 by ubiquitination. PMID 34654719
14. HUWE1 down-regulates the quantity of TBP by ubiquitination. PMID 26393420
15. HUWE1 destabilizes TP53 by ubiquitination. PMID 31905981
16. HUWE1 destabilizes ZBTB17 by ubiquitination. PMID 26212014